coenzyme B/coenzyme M regeneration III (coenzyme F420-dependent)

1 reaction in ModelSEED biochemistry, ordered through shared intermediates.

1. unnamed reaction (rxn43076): 2 H+ + CoM + HTP + 2 Oxidized-Factor-F420 + 2 Reduced-ferredoxins <=> CoM-S-S-CoB + 2 Oxidized-ferredoxins + 2 Reduced-Factor-F420. EC 1.8.98.4

Classes: Coenzyme B/Coenzyme M Regeneration; Cofactor, Prosthetic Group, Electron Carrier, and Vitamin Biosynthesis